Caption: Proposed model for the regulation of integrin α5β1-mediated cell migration by N-glycosylation. (Left) Integrin α5β1 may form a complex with several receptors (e.g., syndecan-4), which may trigger active α5β1 internalization and the turnover of FA to provide the appropriate cell-substrate adhesiveness for efficient cell migration. (Right) However, in the case of the α5 mutant lacking N-glycosylation on sites 1 and 2, the cells exhibit increased active α5β1 expression on the cell surface and enhanced cell adhesion signaling as a result of its decreased ability to associate with related proteins, which results in the suppression of cell migration. The present study provides new insights into the concept that modest cell adhesion is best for cell migration (). The solid arrows indicate a normal signal pathway in integrin α5β1-mediated cell migration, while the dotted arrows indicate that these events are aberrant.
Paper: A Key Regulator of Cell Adhesion: Identification and Characterization of Important N-Glycosylation Sites on Integrin α5 for Cell Migration. Qinglei Hang, et al. Mol Cell Biol. 2017 May 1;37(9):e00558-16. PMC5394273, F6
Pathway figure: Proposed model for the regulation of integrin A5B1-mediated cell migration by N-glycosylation
